TLR2: innate immunity interactions
Curated in InnateDB. Organism: Homo sapiens.

- CD44 physically interacts with TLR2 (physical interaction). anti tag coimmunoprecipitation, kidney cell line, PMID 18322236
- CIRBP interacts with TLR2 (physical association). surface plasmon resonance array, PMID 24097189
- CLEC7A interacts with TLR2 (physical association). coimmunoprecipitation, monocyte, peripheral blood, PMID 18373632; affinity chromatography technology, PMID 21899704
- Complex of 17 interactors (physical association). anti tag coimmunoprecipitation, epithelial cell, embryonic kidney cell line, PMID 21827211
- Complex of 3 interactors (physical association). anti tag coimmunoprecipitation, epithelial cell, embryonic kidney cell line, PMID 20348427
- EGFR physically interacts with TLR2 (physical interaction). coimmunoprecipitation, epithelial cell, epidermis, PMID 17126326
- HRAS physically interacts with TLR2 (physical interaction). coimmunoprecipitation, macrophage, ascites, PMID 15007072
- LY96 physically interacts with TLR2 (physical interaction). anti tag coimmunoprecipitation, kidney cell line, PMID 11160242
- LYN interacts with TLR2 (physical association). anti tag coimmunoprecipitation, epithelial cell, embryonic kidney cell line, PMID 26055819
- MYD88 physically interacts with TLR2 (physical interaction). two hybrid, PMID 16482509; coimmunoprecipitation, epithelial cell, epidermis, PMID 17126326; anti tag coimmunoprecipitation, kidney cell line, PMID 16893894; two hybrid, PMID 15107846
- PIK3R1 physically interacts with TLR2 (physical interaction). coimmunoprecipitation, macrophage, ascites, PMID 15007072
- PTPN6 interacts with TLR2 (physical association). coimmunoprecipitation, epithelial cell of lung, lung adenocarcinoma cell line, PMID 18836450
- RAC1 physically interacts with TLR2 (physical interaction). gst pull down, PMID 11101877
- RIPK2 physically interacts with TLR2 (physical interaction). flag tag coimmunoprecipitation, PMID 11894098
- SNAPIN interacts with TLR2 (physical association). comigration in gel electrophoresis, PMID 22523426
- TICAM1 physically interacts with TLR2 (physical interaction). anti tag coimmunoprecipitation, kidney cell line, PMID 12471095
- TLR1 physically interacts with TLR2 (physical interaction). anti tag coimmunoprecipitation, PMID 12077222; anti tag coimmunoprecipitation, kidney cell line, PMID 16848791
- TLR10 physically interacts with TLR2 (physical interaction). anti tag coimmunoprecipitation, kidney cell line, PMID 15728506
- TLR2 interacts with CD14 (physical association). affinity chromatography technology, PMID 10395652; anti tag coimmunoprecipitation, epithelial cell, embryonic kidney cell line, PMID 10395652
- TLR2 interacts with CYBB (physical association). anti tag coimmunoprecipitation, kidney cell line, PMID 19265148
- TLR2 interacts with DCN (physical association). pull down, epithelial cell, embryonic kidney cell line, PMID 22087031
- TLR2 interacts with HLA-DRA (physical association). coimmunoprecipitation, epithelial cell, embryonic kidney cell line, PMID 20098705
- TLR2 interacts with MIR105-1 (transcriptional regulation; MIR105-1 rna, TLR2 rna). enzymatic study, epithelial cell, gingiva, PMID 19509287
- TLR2 interacts with MYD88 (physical association). anti bait coimmunoprecipitation, PMID 17126326; two hybrid, PMID 19717524; affinity chromatography technology, epithelial cell, embryonic kidney cell line, PMID 19717524; pull down, PMID 22673208; coimmunoprecipitation, epithelial cell, embryonic kidney cell line, PMID 22673208
- TLR2 interacts with NEU1 (physical association). coimmunoprecipitation, epithelial cell, embryonic kidney cell line, PMID 19430901
- TLR2 interacts with PIK3R1 (physical association). coimmunoprecipitation, epithelial cell of lung, lung adenocarcinoma cell line, PMID 18836450; fluorescent resonance energy transfer, PMID 23247210; anti tag coimmunoprecipitation, epithelial cell, embryonic kidney cell line, PMID 26055819
- TLR2 interacts with PRKCZ (physical association). anti bait coimmunoprecipitation, monocyte, PMID 16925784
- TLR2 interacts with TIRAP (physical association). two hybrid, PMID 19717524; affinity chromatography technology, epithelial cell, embryonic kidney cell line, PMID 19717524; pull down, PMID 22673208; coimmunoprecipitation, epithelial cell, embryonic kidney cell line, PMID 22673208
- TLR2 interacts with TLR1 (physical association). affinity chromatography technology, PMID 12077222; pull down, PMID 22673208
- TLR2 physically interacts with CD14 (physical interaction). solid phase assay, PMID 11986301; fluorescent resonance energy transfer, PMID 18765807
- TLR2 physically interacts with HSP90B1 (physical interaction). anti tag coimmunoprecipitation, B cell, PMID 11584270; coimmunoprecipitation, monocyte, Mono-Mac-6 cell, PMID 11584270
- TLR2 physically interacts with IRAK1 (physical interaction). anti tag coimmunoprecipitation, kidney cell line, PMID 10395652
- TLR2 physically interacts with PRKCZ (physical interaction). coimmunoprecipitation, monocyte, PMID 16925784
- TLR2 physically interacts with PSMD2 (physical interaction). two hybrid, PMID 16482509
- TLR2 physically interacts with SFTPA1 (physical interaction). solid phase assay, PMID 11724772; far western blotting, PMID 11724772
- TLR2 physically interacts with SFTPD (physical interaction). solid phase assay, PMID 16834340
- TLR2 physically interacts with TOLLIP (physical interaction). anti tag coimmunoprecipitation, kidney cell line, PMID 11751856; gst pull down, PMID 11751856; pull down, PMID 11751856
- TP53 interacts with TLR2 (transcriptional regulation; TLR2 dna). chromatin immunoprecipitation assay, T cell, peripheral blood, PMID 21483755
- TRIP6 physically interacts with TLR2 (physical interaction). flag tag coimmunoprecipitation, PMID 15657077